NLRC4: pathway-derived functional interactions
Reactome functional interaction network. Organism: Homo sapiens.

NLRC4 is functionally linked, without direction, to [same complex, shared input] CASP1.